An enzyme class
Reactions measured:
- H+ + I- + Acceptor + 3,3',5'-Triiodothyronine <-> L-Thyroxine + Reduced acceptor
- Reduced acceptor + Triiodothyronine <-> H+ + I- + Acceptor + 3,3'-Diiodothyronine

EC 1.21.99.3, thyroxine 5-deiodinase (SABIO-RK enzyme)
Other names: type III iodothyronine deiodinase; acceptor:3,3',5'-triiodo-L-thyronine oxidoreductase (iodinating); diiodothyronine 5'-deiodinase[ambiguous]; iodothyronine 5-deiodinase; iodothyronine inner ring monodeiodinase
Class: Oxidoreductases > Acting on X-H and Y-H to form an X-Y bond > With other acceptors